formyltetrahydrofolate dehydrogenase (EC 1.5.1.6): catalytic mechanism

10-Formyltetrahydrofolate dehydrogenase (FDH) converts 10-formyltetrahydrofolate, a precursor for nucleotide biosynthesis, to tetrahydrofolate. FDH comprises two domains: a hydrolase domain that hydrolyses the formyl group off the substrate, and a dehydrogenase domain that reduces the formyl group to carbon dioxide. FDH is an component of a folate metabolism pathway, with a possible role in control of folate levels and cross-talk between purine and thymidine synthesis pathways. Pathogenically, studies imply that FDH may possess a growth-regulatory function and that cancer cells lower FDH expression to enhance proliferation.
Reference protein: Cytosolic 10-formyltetrahydrofolate dehydrogenase, Aldh1l1 (P28037) of Rattus norvegicus (Rat)
Reaction: 10-formyltetrahydrofolate(2-) (CHEBI:57454) + water (CHEBI:15377) + NADP(3-) (CHEBI:58349) => carbon dioxide (CHEBI:16526) + (6S)-5,6,7,8-tetrahydrofolate(2-) (CHEBI:57453) + hydron (CHEBI:15378) + NADPH(4-) (CHEBI:57783)

Catalytic residues:
- Cys707: 
- His106 (His106 in PDB 1s3i chain A, CATH 3.40.50.170): electrostatic stabiliser
- Asp142 (Asp142 in PDB 1s3i chain A, CATH 3.40.50.170): electrostatic stabiliser

Mechanism proposal 1 (rating 3 of 3): A water molecule is polarised by Asp 142, facilitating a nucleophilic attack at the carbonyl carbon of formyl-THF. A proton of this polarised water is picked up by the folate N10 lone pair. This generates an intermediate comprising a quarternary amine adjacent to a tetrahedral carbon centre, in which the charge of the oxyanion is stabilised by His 106, whereas Asp 142 stabilises that of the cationic nitrogen. The intermediate then collapses to form the products, THF and formate. The formate is then passed on to the dehydrogenase domain for detoxification.
Step 1. 
References: Aspartate 142 Is Involved in Both Hydrolase and Dehydrogenase Catalytic Centers of 10-Formyltetrahydrofolate Dehydrogenase (PMID:10585460); On the Role of Conserved Histidine 106 in 10-Formyltetrahydrofolate Dehydrogenase Catalysis: CONNECTION BETWEEN HYDROLASE AND DEHYDROGENASE MECHANISMS (PMID:11320079); The Crystal Structure of the Hydrolase Domain of 10-Formyltetrahydrofolate Dehydrogenase: MECHANISM OF HYDROLYSIS AND ITS INTERPLAY WITH THE DEHYDROGENASE DOMAIN (PMID:14729668); doi:10.1074/jbc.270.2.519
